The endocytosis pathway
Transcriptomic Profile and Sexual Reproduction-Relevant Genes of Alexandrium minutum in Response to Nutritional Deficiency. Fan-Qiang Meng, et al. Front Microbiol. 2019;10:2629. PMC6877688, F4

Schematic representation of the endocytosis pathway. The identified A. minutum proteins are indicated in pink.

Automatic matches of the figure's words to Homo sapiens gene names (unchecked): ARF6, LDLR, AMPH, CAPZB, VPS25, CHMP6, SNAR-E, SON, EHD4, STAM
